MNXR171523: reaction in the MetaNetX namespace

Reaction: 2-Deoxy-D-glucose (MNXM1364319) + ATP (MNXM3) = H(+) (MNXM1) + ADP (MNXM40333) + 2-deoxy-D-glucose 6-phosphate (MNXM730537)
Mass and charge balanced.
Compounds:
- 2-Deoxy-D-glucose (MNXM1364319; sabiorkM:1609), C6H12O5, charge 0, SMILES OC[C@H]1O[C@@H](O)C[C@@H](O)[C@@H]1O
- ATP (MNXM3; chebi:30616), C10H12N5O13P3, charge -4, SMILES NC1=NC=NC2=C1N=CN2[C@@H]1O[C@H](COP(=O)([O-])OP(=O)([O-])OP(=O)([O-])[O-])[C@@H](O)[C@H]1O
- H(+) (MNXM1; mnx:PROTON), H, charge 1, SMILES [H+]
- ADP (MNXM40333; chebi:456216), C10H12N5O10P2, charge -3, SMILES NC1=NC=NC2=C1N=CN2[C@@H]1O[C@H](COP(=O)([O-])OP(=O)([O-])[O-])[C@@H](O)[C@H]1O
- 2-deoxy-D-glucose 6-phosphate (MNXM730537; chebi:84760), C6H11O8P, charge -2, SMILES O=P([O-])([O-])OC[C@H]1OC(O)C[C@@H](O)[C@@H]1O

The same reaction in each source database:
- Rhea 60564: 2-deoxy-D-glucose + ATP = 2-deoxy-D-glucose 6-phosphate + ADP + H(+)
